Tk2 (MGI:MGI:1913266)
Organism: Mus musculus
Type: Gene Ontology causal activity model

Annotated activities:
- Tk2 acts causally upstream of or within mitochondrial DNA replication [PMID 18434326]
- Tk2 acts causally upstream of or within deoxyribonucleotide metabolic process [PMID 18467430]
- Tk2 acts causally upstream of or within mitochondrial DNA metabolic process [PMID 18467430]
- Tk2 has thymidine kinase activity [PMID 10571069]
Other statements:
- Tk2 (located in mitochondrial inner membrane) [PMID 12865426]
- Tk2 (located in mitochondrion (part of brain)) [PMID 14651853]
- Tk2 (located in mitochondrion (part of liver)) [PMID 14651853]
- Tk2 (located in mitochondrion (part of metanephros)) [PMID 14651853]
- Tk2 (located in mitochondrion) [PMID 18614015]